Organism: Homo sapiens
EC: 2.7.11.17
Location: Cytoplasm
General function: Involved in protein kinase activity
Specific function: Calcium/calmodulin-dependent protein kinase belonging to a proposed calcium-triggered signaling cascade involved in a number of cellular processes. Isoform 1, isoform 2 and isoform 3 phosphorylate CAMK1 and CAMK4. Isoform 3 phosphorylates CAMK1D. Isoform 4, isoform 5 and isoform 6 lacking part of the calmodulin- binding domain are inactive. Seems to be involved in hippocampal activation of CREB1
Domains: Pkinase (PF00069)

## Associated metabolites
Calcium; Adenosine triphosphate; ADP

## Gene Ontology
Function: catalytic activity; protein kinase activity; protein serine/threonine kinase activity; transferase activity, transferring phosphorus-containing groups; transferase activity; kinase activity; nucleoside binding; purine nucleoside binding; adenyl nucleotide binding; adenyl ribonucleotide binding; atp binding; binding
Process: metabolic process; phosphorylation; phosphate metabolic process; phosphorus metabolic process; cellular metabolic process; protein amino acid phosphorylation

## References
PMID 14702039, PMID 15489334, PMID 18691976, PMID 19369195, PMID 19413330, PMID 12168954, PMID 17974005, PMID 9872452, PMID 17344846, PMID 12935886, PMID 9662074, PMID 11395482, PMID 9822657

Protein: Calcium/calmodulin-dependent protein kinase kinase 2 (gene CAMKK2, UniProt Q96RR4, HMDBP01346, locus 12q24.2); also called CaM-KK 2, CaM-KK beta, CaM-kinase kinase 2, CaM-kinase kinase beta, CaMKK 2, CaMKK beta, Calcium/calmodulin-dependent protein kinase kinase beta